Organism: Mus musculus

Ligands in cell-cell communication lists:
- L-Glutamine: listed by MEBOCOST; metabolite transporter; PMID 26724577

Receptor: Slc38a7
Protein name: Sodium-coupled neutral amino acid transporter 7